# Glyceraldehyde-3-phosphate dehydrogenase (gene GAP, UniProt P0C0G7, HMDBP13239); also called GAPDH, NAD-dependent glyceraldehyde-3-phosphate dehydrogenase, Plasmin receptor, Plasminogen-binding protein

Organism: Streptococcus pyogenes serotype M1
EC: 1.2.1.12
Specific function: Catalyzes the oxidative phosphorylation of glyceraldehyde 3-phosphate (G3P) to 1,3-bisphosphoglycerate (BPG) using the cofactor NAD. The first reaction step involves the formation of a hemiacetal intermediate between G3P and a cysteine residue, and this hemiacetal intermediate is then oxidized to a thioester, with concomitant reduction of NAD to NADH. The reduced NADH is then exchanged with the second NAD, and the thioester is attacked by a nucleophilic inorganic phosphate to produce BPG.
Domains: Gp_dh_C (PF02800), Gp_dh_N (PF00044)

## Reactions
reaction R01061 (experimental data)

## Associated metabolites
Hemiacetal

## Pathways
Biosynthesis of amino acids (map01230); Biosynthesis of secondary metabolites (map01110); Carbon metabolism (map01200); glycolysis; Glycolysis / Gluconeogenesis (map00010); Microbial metabolism in diverse environments (map01120)

## Gene Ontology
Biological process: glycolysis; glucose metabolic process
Cellular component: cytoplasm
Molecular function: NAD binding; NADP binding; glyceraldehyde-3-phosphate dehydrogenase (NAD+) (phosphorylating) activity; protein domain specific binding

## References
PMID 11296296, PMID 16088826